# Ferrienterobactin receptor (fepA, PA2688); also called Enterobactin outer-membrane receptor

Organism: Pseudomonas aeruginosa PAO1
Location: Cell outer membrane; Multi-pass membrane protein
General function: Involved in receptor activity
Specific function: This protein is involved in the initial step of iron uptake by binding ferrienterobactin (Fe-ENT), an iron chelatin siderophore that allows E.coli to extract iron from the environment. FepA also acts as a receptor for colicins B and D

## Pathways
Biosynthesis of siderophore group nonribosomal peptides (PW000760)

## Metabolites
Ferric enterobactin; Hydrogen ion

## Gene Ontology
Component: cell part; membrane
Function: binding; cation binding; cation transmembrane transporter activity; di-, tri-valent inorganic cation transmembrane transporter activity; inorganic cation transmembrane transporter activity; ion binding; ion transmembrane transporter activity; iron ion binding; iron ion transmembrane transporter activity; metal ion binding; molecular transducer activity; receptor activity; siderophore-iron transmembrane transporter activity; signal transducer activity; substrate-specific transmembrane transporter activity; transition metal ion binding; transmembrane transporter activity; transporter activity
Process: establishment of localization; siderophore transport; transport